# Tubules
Organism: Homo sapiens
Source: UniProt tissue, tissue

Members (11):
ANLN, GALNT11, SLC17A3, SLCO1A2, SLCO1B1, SLCO1B3, SLCO2A1, SLCO2B1, TWIST2, WDR73, WWC1